Organism: Bos taurus
Type: enzyme
General function: Involved in cholesterol binding
Specific function: Plays a key role in steroid hormone synthesis by enhancing the metabolism of cholesterol into pregnenolone. Mediates the transfer of cholesterol from the outer mitochondrial membrane to the inner mitochondrial membrane where it is cleaved to pregnenolone (By similarity).

Associated metabolites
Cholesterol

Pathways
Cholesterol metabolism; Steroid metabolism

Protein: Steroidogenic acute regulatory protein, mitochondrial (gene STAR, UniProt Q28918, BMDBP02131)